Causal activity model. Organism: Drosophila melanogaster.

1. 5-aminolevulinate synthase activity, enabled by Alas [sequence similarity: GO_REF:0000024]
   glycine + succinyl-CoA(5-) => 5-ammoniolevulinate [GO_REF:0000024]
   occurs in: mitochondrial matrix [GO_REF:0000024]
   part of: heme biosynthetic process [GO_REF:0000024]
2. porphobilinogen synthase activity, enabled by Pbgs [direct assay: PMID 12794073]
   5-ammoniolevulinate => porphobilinogen(1-) [PMID 12794073]
   occurs in: cytosol [GO_REF:0000033]
   part of: heme biosynthetic process [GO_REF:0000033]
3. hydroxymethylbilane synthase activity, enabled by Hmbs [sequence similarity: GO_REF:0000024]
   porphobilinogen(1-) => preuroporphyrinogen(8-) [FB:FBrf0255270, GO_REF:0000024]
   occurs in: cytosol [GO_REF:0000024]
   part of: heme biosynthetic process [GO_REF:0000024]
4. uroporphyrinogen-III synthase activity, enabled by Uros1 [sequence similarity: FB:FBrf0255270, GO_REF:0000024]
   preuroporphyrinogen(8-) => uroporphyrinogen III(8-) [FB:FBrf0255270, GO_REF:0000024]
   occurs in: cytosol [GO_REF:0000033]
   part of: heme biosynthetic process [FB:FBrf0255270, GO_REF:0000024]
5. uroporphyrinogen decarboxylase activity, enabled by Urod [biological aspect of ancestor, evidence: FB:FBrf0174215, GO_REF:0000002, GO_REF:0000033]
   uroporphyrinogen III(8-) => coproporphyrinogen III(4-) [FB:FBrf0174215, GO_REF:0000002, GO_REF:0000033]
   occurs in: cytosol [GO_REF:0000033]
   part of: heme biosynthetic process [GO_REF:0000033]
6. coproporphyrinogen oxidase activity, enabled by Coprox [sequence similarity: FB:FBrf0255270, GO_REF:0000024]
   coproporphyrinogen III(4-) => protoporphyrinogen(2-) [FB:FBrf0255270, GO_REF:0000024]
   occurs in: mitochondrion [FB:FBrf0255270, GO_REF:0000024]
   part of: heme biosynthetic process [FB:FBrf0255270, GO_REF:0000024]
7. transmembrane transporter activity, enabled by CG5532 [sequence similarity: GO_REF:0000024]
   protoporphyrinogen(2-) => protoporphyrinogen(2-) [GO_REF:0000024]
   occurs in: mitochondrial inner membrane [GO_REF:0000024]
   part of: heme A biosynthetic process [GO_REF:0000024]
8. protoporphyrinogen oxidase activity, oxygen as acceptor, enabled by Ppox [sequence similarity: FB:FBrf0255270, GO_REF:0000024]
   protoporphyrinogen(2-) => protoporphyrin(2-) [FB:FBrf0255270, GO_REF:0000024]
   occurs in: mitochondrion [GO_REF:0000033]
   part of: heme biosynthetic process [FB:FBrf0255270, GO_REF:0000024]
9. iron chaperone activity, enabled by fh [direct assay: PMID 18540637]
   occurs in: mitochondrial matrix [GO_REF:0000024]
   part of: heme biosynthetic process [PMID 18540637]
   provides input for step 10 (FeCH protoporphyrin ferrochelatase activity)
10. protoporphyrin ferrochelatase activity, enabled by FeCH [direct assay: FB:FBrf0104511, PMID 9712849]
   protoporphyrin(2-) => heme b [FB:FBrf0104511, PMID 9712849]
   occurs in: mitochondrion [GO_REF:0000033]
   part of: heme biosynthetic process [FB:FBrf0255270, GO_REF:0000024]
11. protoheme IX farnesyltransferase activity, enabled by Cox10 [biological aspect of ancestor, evidence: FB:FBrf0174215, GO_REF:0000002, GO_REF:0000033]
   heme b + 2-trans,6-trans-farnesyl diphosphate(3-) => heme o [FB:FBrf0174215, GO_REF:0000002, GO_REF:0000033]
   occurs in: mitochondrion [GO_REF:0000033]
   part of: heme A biosynthetic process [GO_REF:0000033]
12. heme A synthase activity, enabled by CG3803 [sequence similarity: GO_REF:0000024]
   heme o => heme a [GO_REF:0000024]
   occurs in: mitochondrial inner membrane [GO_REF:0000024]
   part of: heme A biosynthetic process [GO_REF:0000024]

Gene products: Alas, CG3803, CG5532, Coprox, Cox10, FeCH, Hmbs, Pbgs, Ppox, Urod, Uros1, fh

Model: heme biosynthetic process (Dmel)